MNXR202977: reaction in the MetaNetX namespace

Reaction: cholate + L-serine = L-serocholate + H2O
Mass and charge balanced.
Compounds:
- cholate (MNXM1371683; chebi:29747), C24H39O5, charge -1, SMILES C[C@H](CCC(=O)[O-])[C@H]1CC[C@H]2[C@@H]3[C@H](O)C[C@@H]4C[C@H](O)CC[C@]4(C)[C@H]3C[C@H](O)[C@]12C
- L-serine (MNXM737787; chebi:33384), C3H7NO3, charge 0, SMILES [NH3+][C@@H](CO)C(=O)[O-]
- L-serocholate (MNXM1410630; chebi:229711), C27H44NO7, charge -1, SMILES C[C@H](CCC(=O)N[C@@H](CO)C(=O)[O-])[C@H]1CC[C@H]2[C@@H]3[C@H](O)C[C@@H]4C[C@H](O)CC[C@]4(C)[C@H]3C[C@H](O)[C@]12C
- H2O (WATER; mnx:WATER), H2O, charge 0, SMILES [H]O[H]

The same reaction in each source database:
- Rhea 79139: cholate + L-serine = L-serocholate + H2O
